# Cystinuria
KEGG disease H00901
Category: Inherited metabolic disorder

Cystinuria is an inherited disorder of re-absorptive transport of cystine and the dibasic amino acids ornithine, arginine and lysine in the proximal tubule and small intestine. Diagnostically, urinary levels of dibasic amino acids lysine, arginine, and ornithine, and most prominently, of cystine are constantly elevated. Plasma levels of these amino acids in general are at the lower end of the normal range. Patients with cystinuria often present with nephro- or urolithiasis at almost at any age with a clear preference in childhood due to elevated urinary cystine. Early diagnosis is important, as it allows prevention or diminution of kidney stones. Mutations in either interacting subunit SLC3A1 (rBAT) or SLC7A9 (b0,+AT) cause cystinuria. Cystinuria due to mutations in SLC3A1 is an autosomal recessive trait, whereas mutations in SLC7A9 can be seen as an autosomal dominant trait.

Genes
  SLC3A1 (solute carrier family 3 member 1)
  SLC7A9 (solute carrier family 7 member 9)

Pathways
  Protein digestion and absorption (hsa04974)

Drugs
  Tiopronin

Classification
  Human diseases in ICD-11 classification > 05 Endocrine, nutritional or metabolic diseases > Metabolic disorders > Disorders of metabolite absorption or transport > 5C60  Disorders of amino acid absorption or transport

Cross-references
  ICD-11: 5C60.2
  MeSH: D003555
  OMIM: 220100

References
  Martens K et al. Multi-system disorder syndromes associated with cystinuria type I. Curr Mol Med 8:544-50 (2008) doi:10.2174/156652408785747997
  Sebastio G et al. Lysinuric protein intolerance: reviewing concepts on a multisystem disease. Am J Med Genet C Semin Med Genet 157:54-62 (2011) doi:10.1002/ajmg.c.30287
  Font-Llitjos M et al. New insights into cystinuria: 40 new mutations, genotype-phenotype correlation, and digenic inheritance causing partial phenotype. J Med Genet 42:58-68 (2005) PMID:15635077 [SLC3A1, SLC7A9]
